Candidate Homo sapiens genes, from OCR of the figure and alias matching: RCE1

Caption: Biosynthetic routes to the terpenoid precursors through the mevalonate (MVA) pathway and the methylerythritol phosphate (MEP) pathway. The red squares represent the genes detected in the transcriptomic analysis of L. dendroidea. Modified from the Kegg Pathway Database website—Terpenoid backbone biosynthesis reference pathway [].
Paper: New Insights on the Terpenome of the Red Seaweed Laurencia dendroidea (Florideophyceae, Rhodophyta). Louisi Souza de Oliveira, et al. Mar Drugs. 2015 Feb;13(2):879-902. PMC4344607, F1
Pathway figure: Biosynthetic routes to the terpenoid precursors through the mevalonate (MVA) pathway and the methylerythritol phosphate (MEP) pathway
